# PCDHGA6
Organism: Homo sapiens
Identifier: Q9Y5G7
Protein name: Protocadherin gamma-A6

Regulation collected from pathway and interaction resources:
PCDHGA6 (Protocadherin gamma-A6) acts on PCDHGA6 [CellChatDB; PMID 32694982, 35253643]
PCDHA10 (Protocadherin alpha-10) activates PCDHGA6 [SIGNOR; PMID 16697637]
PCDHA2 (Protocadherin alpha-2) activates PCDHGA6 [SIGNOR; PMID 16697637]
AR (Androgen receptor) regulates transcription of PCDHGA6 [HTRIdb; PMID 20610535]

Intercellular roles and location: adhesion, cell adhesion, cell surface, cell surface ligand, plasma membrane, plasma membrane transmembrane, receptor, transmembrane